tropomyosin 4
KEGG ortholog K10375
Symbol: TPM4

[Pathways]
  Cardiac muscle contraction (map04260)
  Adrenergic signaling in cardiomyocytes (map04261)
  Motor proteins (map04814)
  Cytoskeleton in muscle cells (map04820)
  Hypertrophic cardiomyopathy (map05410)
  Dilated cardiomyopathy (map05414)

[Diseases]
  Bleeding disorder platelet-type (H01235)

[Functional classification]
  KEGG Orthology (KO) > Brite Hierarchies > Protein families: signaling and cellular processes > Cytoskeleton proteins
  Cytoskeleton proteins > Eukaryotic cytoskeleton proteins > Actin filaments / Microfilaments > Actin-binding proteins > Tropomyosins

[Genes in model organisms]
  Homo sapiens (human): TPM4
  Mus musculus (house mouse): Tpm4
  Rattus norvegicus (rat): Tpm4
  Danio rerio (zebrafish): tpm4b, tpm4a

[Cross-references]
  GO: 0005862

[References]
  Perry SV. Vertebrate tropomyosin: distribution, properties and function. J Muscle Res Cell Motil 22:5-49 (2001) doi:10.1023/A:1010303732441
  MacLeod AR et al. Characterization of a cDNA defining a gene family encoding TM30p1, a human fibroblast tropomyosin. J Mol Biol 194:1-10 (1987) PMID:3612796
